UCK1 (Homo sapiens): relations recorded in Comparative Toxicogenomics Database
This database curates links between chemicals and genes. Its gene-to-gene pairs are inferred by rule, often only because both genes are linked to the same chemical, so the cited papers may not show a direct effect.

UCK1 is affected by CGP 52608 [PMID 28238834]; FR900359 [PMID 37730182]; benzo[a]pyrene [PMID 27901495]; bisphenol A [PMID 31601247]; cadmium atom [PMID 23369406]; caffeine [PMID 35688186]; celastrol [PMID 27374097]; choline [PMID 17616785]; copper(II) sulfate [PMID 19549813]; doxorubicin [PMID 29803840]; fulvestrant [PMID 31601247]; leflunomide [PMID 28988120]; methyl methanesulfonate [PMID 23649840]; valproic acid [PMID 29154799].
UCK1 is in a complex with RORA.